# Integrin alphaX-beta2 complex
Organism: Homo sapiens
Complex Portal accession: CPX-1827
Also called: alpha-X/beta-2 integrin complex
Assembly: Heterodimer

Cell adhesion, bi-directional signaling receptor which functions as a link between the extra-cellular matrix and the cytoskeleton. Receptor for fibrinogen in which it recognizes the sequence G-P-R. It mediates cell-cell interaction during inflammatory responses, in particular monocyte adhesion and chemotaxis.

Properties: Heterodimer of an alpha and a beta subunit. The alpha subunit is composed of an heavy and a light chain linked by a disulfide bond. The ligand-binding site forms in a region at the intersection of the integrin alpha-chain beta-propeller and the betaI domain, with the alpha chain being central in determining ligand specificity.

Gene Ontology: integrin alphaX-beta2 complex (GO:0034689); transmembrane signaling receptor activity (GO:0004888); integrin-mediated signaling pathway (GO:0007229); cell-matrix adhesion (GO:0007160)

Components:
1. ITGB2 (Integrin beta-2, UniProt P05107), 1 copy
2. ITGAX (Integrin alpha-X, UniProt P20702), 1 copy

Reactome: R-HSA-202766
PDB structures: 3k72, 3k6s, 3k71, 4neh, 4nen
Evidence: physical interaction evidence used in manual assertion (ECO:0000353); intact:EBI-9681821
References: PMID 19693543, PMID 12297042